Rin1 (MGI:MGI:2385695)
GO-CAM causal activity model. Organism: Mus musculus.

Annotated activities:
- Rin1 acts causally upstream of or within associative learning (occurs in amygdala) [PMID 12574403]
- Rin1 acts causally upstream of or within memory (occurs in amygdala) [PMID 12574403]
- Rin1 acts causally upstream of or within negative regulation of synaptic plasticity (occurs in amygdala) [PMID 12574403]
- Rin1 has small GTPase binding [PMID 12574403]
Other statements:
- Rin1 (located in cytoplasm) [PMID 12574403]
- Rin1 (located in dendrite (part of hippocampal neuron)) [PMID 12574403]
- Rin1 (located in neuronal cell body (part of hippocampal neuron)) [PMID 12574403]
- Rin1 (located in plasma membrane) [PMID 12574403]